Pathway figure: Extrinsic apoptotic signaling pathway
Paper: The Paradoxical Pro- and Anti-apoptotic Actions of GSK3 in the Intrinsic and Extrinsic Apoptosis Signaling Pathways. Eléonore Beurel, et al. Prog Neurobiol. ;79(4):173-189. PMC1618798, F3
Automatic matches of the figure's words to Homo sapiens gene names (unchecked): TNF, FAS, FADD, BID

Caption: The extrinsic apoptotic signaling pathway. (A) Depiction of the extrinsic apoptotic signaling pathway. The four major apoptosis-inducing death receptors are activated when Fas ligand (FasL) activates Fas, TRAIL activates DR4 or DR5, or TNF activates TNF-R1 (left inset). The binding of the ligand to the death receptor induces trimerization of the receptor which produces a conformation that recruits FADD and procaspase-8 to the cytoplasmic tail of the receptor, altogether forming a protein complex known as the DISC. Within the DISC, caspase-8 is activated by auto-cleavage. In type I cells, sufficient active caspase-8 is generated to directly activate caspase-3 to carry out the apoptotic program. In type II cells, activation of caspase-8 leads to activation of caspase-3 indirectly through cleavage and activation of Bid, forming tBid, which activates the mitochondrial apoptotic mechanisms that are involved in the intrinsic apoptotic pathway. (B) GSK3 inhibits the extrinsic apoptotic pathway by impairing transduction of the signal from activated death receptors to the activation of caspase-8.
